Phosphorylation and nuclear translocation of BMAL1 (ARNTL) and CLOCK

Organism: Homo sapiens
Source: Reactome R-HSA-9931529

Parent pathway: Circadian clock

Post-translational modifications of circadian clock proteins provide additional levels of tempo control and metabolic control, as well as mechanisms for terminating transcriptional activation and activating proteolysis (reviewed in Lee et al. 2001, Hirano et al 2016, Alessandro et al. 2019).
After BMAL1 (ARNTL) and CLOCK are synthesized in the cytosol, CDK5 phosphorylates CLOCK (inferred from mouse homologs in Kwak et al. 2013) and CSNK2A1 (CK2alpha) phosphorylates BMAL1 (inferred from mouse homologs in Tamaru et al. 2009, Tamaru et al. 2015). The phosphorylated BMAL1 and CLOCK proteins heterodimerize (inferred from mouse homologs in Kondratov et al. 2003, Tamaru et al 2015) and are translocated to the nucleoplasm (inferred from mouse homologs in Tamaru et al. 2003, Kondratov et al. 2006, Kwon et al. 2006). NPAS2 can also heterodimerize with BMAL1 (Reick et al. 2001) and is presumed to undergo similar phosphorylation, however, this has not been directly demonstrated.
Evidence (PubMed): 11779462, 14750952, 31687929, 12897057, 11441147, 27922612, 19330005, 16628007, 26562092, 16980631

Steps in order:

Reaction 1: CDK5 phosphorylates CLOCK on serine-451 and serine-461
Cyclin-dependent kinase 5 (CDK5) phosphorylates CLOCK on serine-451 and serine-461 (assayed with mouse Cdk5 and human CLOCK in Kwak et al. 2013). The phosphorylation causes nuclear translocation of CLOCK and increases transcriptional activation by the BMAL1:CLOCK complex (Kwak et al. 2013).
Equation: 2 ATP [cytosol] + CLOCK [cytosol] -> 2 ADP [nucleoplasm] + p-T451,T461-CLOCK [cytosol]
Catalyst: CDK5 [cytosol], protein serine/threonine kinase activity (EC 2.7.11.-)
Where:
  p-T451,T461-CLOCK: with O-phospho-L-threonine at 451, O-phospho-L-threonine at 461
Evidence (PubMed): 24235147
Follows, from another pathway: RORA,C and coactivators positively regulate and NR1D1 (REV-ERBA) negatively regulates expression of CLOCK (in Expression of BMAL (ARNTL), CLOCK, and NPAS2)
Leads to: step 3

Reaction 2: CK2alpha phosphorylates BMAL1 (ARNTL) on serine-90
CK2alpha, the catalytic subunit of casein kinase II (CK2) phosphorylates BMAL1 (ARNTL) on serine-90 (inferred from mouse homologs). The phosphorylation enhances the nuclear accumulation of BMAL1. CRY1 mediates the interaction of CK2beta, the regulatory subunit of CK2, with BMAL1, inhibiting the phosphorylation of BMAL1 by CK2alpha (inferred from mouse homologs).
Equation: BMAL1 [cytosol] + ATP [nucleoplasm] -> ADP [nucleoplasm] + p-S90-BMAL1 [cytosol]
Catalyst: CSNK2A1 [cytosol], protein serine/threonine kinase activity (EC 2.7.11.-)
Inhibited by: CSNK2B [nucleoplasm]
Where:
  p-S90-BMAL1: with O-phospho-L-serine at 90
Follows, from another pathway: ARNTL gene produces ARNTL (in Expression of BMAL (ARNTL), CLOCK, and NPAS2)
Leads to: step 3

Reaction 3: p-S90-BMAL1 binds p-T451,T461-CLOCK
In the cytosol, phosphorylated CLOCK binds phosphorylated BMAL1 (ARNTL1) (inferred from mouse homologs) prior to translocation of the BMAL1:CLOCK heterodimer to the nucleus (inferred from mouse homologs).
Equation: p-T451,T461-CLOCK + p-S90-BMAL1 -> p-S90-BMAL1:p-T451,T461-CLOCK
Location: cytosol
Where:
  p-S90-BMAL1:p-T451,T461-CLOCK = complex of p-T451,T461-CLOCK, p-S90-BMAL1
Leads to: step 4

Reaction 4: p-S90-BMAL1:p-T451,T461-CLOCK translocates from the cytosol to the nucleus
The phosphorylated BMAL1:CLOCK (ARNTL:CLOCK) heterodimer translocates from the cytosol to the nucleus (inferred from mouse homologs) due to a nuclear localization sequence in BMAL1 (inferred from the mouse homolog). In the nucleus, the heterodimer is further phosphorylated and activates transcription of target genes, including core genes of the repressive loop of the circadian clock (PER1, PER2, PER3, CRY1, CRY2) and genes of the secondary loop of the circadian clock (RORA, RORB, RORC, NR1D1) (reviewed in Cox and Takahashi 2019).
Phosphoryation of CLOCK by AKT inhibits translocation of CLOCK to the nucleus (inferred from mouse homologs in Luciano et al. 2018).
Equation: p-S90-BMAL1:p-T451,T461-CLOCK [cytosol] -> p-S90-BMAL1:p-T451,T461-CLOCK [nucleoplasm]
Evidence (PubMed): 31557726, 29588368
Leads on, in another pathway, to: p-S90-BMAL1:p-T451,T461-CLOCK binds KLF15 gene (in BMAL1:CLOCK,NPAS2 activates circadian expression); p-S90-BMAL1:p-T451,T461-CLOCK and coactivators bind the CRY2 gene (in Phosphorylated BMAL1:CLOCK (ARNTL:CLOCK) activates expression of core clock genes); p-S90-BMAL1:p-T451,T461-CLOCK binds SERPINE1 gene (in BMAL1:CLOCK,NPAS2 activates circadian expression); p-S90-BMAL1:p-T451,T461-CLOCK and coactivators bind the NR1D1 (REV-ERBA) gene (in Phosphorylated BMAL1:CLOCK (ARNTL:CLOCK) activates expression of core clock genes); p-S90-BMAL1:p-T451,T461-CLOCK,p-NPAS2 and coactivators bind the CRY1 gene (in Phosphorylated BMAL1:CLOCK (ARNTL:CLOCK) activates expression of core clock genes); p-90-BMAL1:p-T451,T461-CLOCK and coactivators bind the DBP gene (in Phosphorylated BMAL1:CLOCK (ARNTL:CLOCK) activates expression of core clock genes); p-S90-BMAL1:p-T451,T461-CLOCK,NPAS2 binds F7 gene (in BMAL1:CLOCK,NPAS2 activates circadian expression); p-S90-BMAL1:p-T451,T461-CLOCK binds PPARA gene (in BMAL1:CLOCK,NPAS2 activates circadian expression); Phosphorylated BMAL1:CLOCK,NPAS2 and coactivators positively regulate expression of Cryptochrome-1 (CRY1) (in Phosphorylated BMAL1:CLOCK (ARNTL:CLOCK) activates expression of core clock genes); p-S90-BMAL1:p-T451,T461-CLOCK and coactivators bind the PER3 gene (in Phosphorylated BMAL1:CLOCK (ARNTL:CLOCK) activates expression of core clock genes); p-S90-BMAL1:p-T451,T461-CLOCK binds BHLHE40 gene (in BMAL1:CLOCK,NPAS2 activates circadian expression); p-S90-BMAL1:p-T451,T461-CLOCK binds BHLHE41 (DEC2) gene (in BMAL1:CLOCK,NPAS2 activates circadian expression); p-S90-BMAL1:p-T451,T461-CLOCK binds AVP gene (in BMAL1:CLOCK,NPAS2 activates circadian expression); p-S90-BMAL1:p-T451,T461-CLOCK,p-NPAS2 and coactivators bind the PER1 gene (in Phosphorylated BMAL1:CLOCK (ARNTL:CLOCK) activates expression of core clock genes); p-S90-BMAL1:p-T451,T461-CLOCK binds the RORA gene (in Phosphorylated BMAL1:CLOCK (ARNTL:CLOCK) activates expression of core clock genes); p-S90-BMAL1:p-T451,T461-CLOCK binds NAMPT gene (in BMAL1:CLOCK,NPAS2 activates circadian expression); p-S90-BMAL1:p-T451,T461-CLOCK binds CCRN4L (NOCTURNIN) gene (in BMAL1:CLOCK,NPAS2 activates circadian expression); p-S90-BMAL1:p-T451,T461-CLOCK,p-NPAS2 and coactivators bind the PER2 gene (in Phosphorylated BMAL1:CLOCK (ARNTL:CLOCK) activates expression of core clock genes); p-S90-BMAL1:p-T451,T461-CLOCK and coactivators bind the RORC gene (in Phosphorylated BMAL1:CLOCK (ARNTL:CLOCK) activates expression of core clock genes)

Genes (5): BMAL1, CDK5, CLOCK, CSNK2A1, CSNK2B